A drug

Properties:
  Type: Cellular therapy product

Efficacy:
  Antineoplastic, CAR-T cell

Diseases:
  Multiple myeloma

Targets:
  TNFRSF17 (BCMA, CD269)
  CD38

Pathways of the targets:
  Cytokine-cytokine receptor interaction (hsa04060)
  Hematopoietic cell lineage (hsa04640)
  Intestinal immune network for IgA production (hsa04672)

Name of this drug: Ciltacabtagene autoleucel (USAN/INN)
KEGG drug D12315
Also called: Carvykti (TN)

Classification:
  Anatomical Therapeutic Chemical (ATC) classification > L ANTINEOPLASTIC AND IMMUNOMODULATING AGENTS > L01 ANTINEOPLASTIC AGENTS > L01X OTHER ANTINEOPLASTIC AGENTS > L01XL Antineoplastic cell and gene therapy > L01XL05 Ciltacabtagene autoleucel
  Target-based classification of drugs > Cytokines and receptors > Cytokine receptors > Tumor necrosis factor receptors > TNFRSF17 (BCMA, CD269)
  Target-based classification of drugs > Enzymes > Hydrolases (EC3) > ADP-ribosyl cyclase > CD38
  New drug approvals in the USA [br08319.html] > Cellular and gene therapy products
  New drug approvals in Europe [br08329.html] > European public assessment reports (EPAR) authorised medicine
  New drug approvals in Japan [br08318.html] > Cellular and gene therapy products
  New drug approvals in the USA, Europe and Japan [br08328.html] > Approval dates by FDA, EMA and PMDA

Comment:
  Treatment of multiple myeloma
  ATC code: L01XL05
  Product: D12315<US>

Cross-references:
  PubChem: 497620728
